A KEGG ortholog group

## Pathways
Biofilm formation - Escherichia coli (map02026)

## Functional classification
KEGG Orthology (KO) > Brite Hierarchies > Protein families: genetic information processing > Messenger RNA biogenesis
KEGG Orthology (KO) > Brite Hierarchies > RNA family > Non-coding RNAs
Messenger RNA biogenesis > Prokaryotic type > Bacterial mRNA degradation factors > Other RNA degradation factors > Bacterial Small RNA Regulators
Non-coding RNAs > Other prokaryotic RNA > Small regulatory RNA

Name of this ortholog: small regulatory RNA CsrC
KEGG ortholog K18516
Symbol: csrC

## Genes in model organisms
Escherichia coli K-12 MG1655: csrC

## References
Suzuki K et al. Identification of a novel regulatory protein (CsrD) that targets the global regulatory RNAs CsrB and CsrC for degradation by RNase E. Genes Dev 20:2605-17 (2006) doi:10.1101/gad.1461606
